Organism: Bacillus subtilis (strain 168)

Sub-pathway: AMP from ADP
Step 1 of 1: Adenylate kinase, gene adk (BSU01370), UniProt P16304, EC 2.7.4.3
  AMP + ATP = 2 ADP [RHEA:12973]
  Location: Cytoplasm
  Evidence for the pathway: by sequence model

Sub-pathway: AMP from adenine
Step 1 of 1: Adenine phosphoribosyltransferase, gene apt (BSU27610), UniProt O34443, EC 2.4.2.7
  AMP + diphosphate = 5-phospho-alpha-D-ribose 1-diphosphate + adenine [RHEA:16609]
  Location: Cytoplasm
  Function: Catalyzes a salvage reaction resulting in the formation of AMP, that is energically less costly than de novo synthesis.
  Evidence for the pathway: by sequence model

Pathway: AMP biosynthesis via salvage pathway (purine metabolism) in Bacillus subtilis (strain 168).
